N1a-N1b:*-C4a:C1y-C1y
KEGG reaction class RC01575 (atom-type changes at the reaction centre, the different atoms and the matched atoms)

## Substrate-product pairs
- UDP-L-Ara4N / UDP-L-Ara4FN
- Undecaprenyl phosphate alpha-L-Ara4FN / Undecaprenyl phosphate alpha-L-Ara4N
- Cyclohexylamine / N-Cyclohexylformamide

## Reactions
- 10-Formyltetrahydrofolate + UDP-L-Ara4N <=> Tetrahydrofolate + UDP-L-Ara4FN (R07660)
- Undecaprenyl phosphate alpha-L-Ara4FN + H2O <=> Undecaprenyl phosphate alpha-L-Ara4N + Formate (R07662)
- N-Cyclohexylformamide + H2O <=> Cyclohexylamine + Formate (R06940)

## Pathways
- Amino sugar and nucleotide sugar metabolism (rn00520)
- Caprolactam degradation (rn00930)
- Metabolic pathways (rn01100)
- Microbial metabolism in diverse environments (rn01120)

## Orthologs
- UDP-4-amino-4-deoxy-L-arabinose formyltransferase / UDP-glucuronic acid dehydrogenase (UDP-4-keto-hexauronic acid decarboxylating) [EC:2.1.2.13 1.1.1.305] (K10011)
- undecaprenyl phosphate-alpha-L-ara4FN deformylase [EC:3.5.1.-] (K13014)
